One subsystem of Published model iRS605_fixed, a genome-scale metabolic model of an organism that the file does not name: 2 reactions.
The model file names no subsystems; reactions are grouped by the subsystem or pathway that their identifiers have in BiGG, VMH, KEGG or MetaCyc, so a group may be only a fragment of its pathway.

- ATP + Glycine + 5-Phospho-beta-D-ribosylamine -> ADP + N1-(5-Phospho-D-ribosyl)glycinamide + H+ + Phosphate in the cytosol. phosphoribosylglycinamide synthetase, no gene assigned.
- 5-amino-1-(5-phospho-D-ribosyl)imidazole-4-carboxylate + L-Aspartate + ATP <-> (S)-2-[5-Amino-1-(5-phospho-D-ribosyl)imidazole-4-carboxamido]succinate + ADP + H+ + Phosphate in the cytosol. phosphoribosylaminoimidazolesuccinocarboxamide synthase, no gene assigned.

Subsystem: Purine synthesis